Decrease, Acyl-CoA dehydrogenases leads to Decreased, Mitochondrial Fatty Acid Beta Oxidation
Key event relationship 2267, AOP-Wiki
Upstream event: Decrease, Acyl-CoA dehydrogenases
Downstream event: Decreased, Mitochondrial Fatty Acid Beta Oxidation

Part of:
- Glucocorticoid Receptor activation leading to hepatic steatosis (AOP 318)